Antibiotic biosynthesis in Streptomyces toyocaensis

Class: Antibiotic biosynthesis

Member: Desulfo-A47934 sulfotransferase, gene staL, UniProt Q8KLM3, EC 2.8.2.36
  desulfo-A47934 + 3'-phosphoadenylyl sulfate = A47934 + adenosine 3',5'-bisphosphate + H(+) [RHEA:40227] PMID:16492565
  Function: Catalyzes the sulfonation of desulfo-A47934, the final step of A47934 biosynthesis. Also has weak activity in vitro with teicoplanin aglycone and teicoplanin.
  Evidence for the pathway: experimental (PMID:16492565)
